Text mining of the figure suggests these Homo sapiens genes: AKT2, AKT3, AKT1, PCNA, BDNF, BAX

Caption: Concept map.
Paper: Brain-Derived Neurotrophic Factor Alleviates Ropivacaine-Induced Neuronal Damage by Enhancing the Akt Signaling Pathway. Yongyi Zhai, et al. Med Sci Monit. 2019;25:10154-10163. PMC6951110, F7
Pathway figure: Concept map
